The Diaxial Diureido Decalin (DDD) Family (TC 2.B.81)

Transporter Classification Database family. Class 2: Electrochemical Potential-driven Transporters; subclass 2.B: Nonribosomally synthesized porters.

The Diaxial Diureido Decalin (DDD) Family

Diaxial Diureido Decalins are compact, efficient, and tunable anion transporters (Hussain et al. 2011). Decalins bearing two axial -NHCONHAr substituents and an ester-linked alkyl side chain have been synthesized and studied as anion receptors and transporters. The design relates to steroid-based 'cholapods' but is more compact and less intrinsically lipophilic. Transport rates depend on both NHAr and the alkyl side chain. High activities can be achieved; with optimal substitution, chloride-nitrate exchange across vesicle membranes is measurable at transporter/lipid ratios as low as 1:250,000 (Hussain et al. 2011).

Current therapeutic options for cystic fibrosis (CF) include pharmacological modulation of the protein using the so-called potentiators and correctors. The outcomes of these treatments dramatically depend on the type of mutation carried by the patient, and the best results were obtained by using a combination of these molecules such as the recently approved triple combination therapy Trikafta™ (elexacaftor/ivacaftor/tezacaftor). Thus, exploring the potential synergy or additivity of anionophores with approved FDA CFTR drugs is an important goal. In two independent studies, the additivity of the action of active anionophores to CFTR potentiators was demonstrated for two different classes of compounds, suggesting that this might be a general trend for the action of anionophores (Fiore et al. 2019). Davis et al. 2020 reported on an exploration of a library of active anionophores based on scaffolds bearing (thio)urea groups and demonstrated that decalin-based 11b (see figure below) offered promise as a future CF drug candidate because of its transport activity in YFP-modified CF airway epithelial cells (Li et al. 2019). This compound showed additivity with the activity of CFTR potentiator ivacaftor and CF corrector lumacaftor, which are used in the clinic. An important concern is the toxicity of the induced anion transport.

Fig. 49 Decalin derivatives 11b and 70.